Caption: Relationships between structural genes and corresponding metabolites of flavonoid synthesis in the flesh of SmMYB75 transgenic plants. (A) Heatmap of flavonoid synthesis pathways for the upregulated structural genes and DAMs in SmMYB75-OE flesh. The green and blue colors represent the downregulation of metabolite accumulation and gene expression, respectively. The dark red and magenta represent the accumulation and upregulation of gene expression, respectively. (B) Correlation analysis of SmMYB75 expression and all DEGs. The content of all DAMs in WT and SmMYB75-OE eggplant flesh with correlation coefficients > 0.82 and p-values < 0.05, respectively. The size of the plots represents the number of connecting lines
Paper: Genome-Wide Analysis of R2R3-MYB Genes and Functional Characterization of SmMYB75 in Eggplant Fruit Implications for Crop Improvement and Nutritional Enhancement. Suli Shi, et al. Int J Mol Sci. 2024 Jan;25(2). PMC10816229, F9
Pathway figure: Relationships between structural genes and corresponding metabolites of flavonoid synthesis in the flesh of SmMYB75 transgenic plants
